MNXR147597: propane-1,2-diol:NADP+ 1-oxidoreductase

Reaction: propane-1,2-diol + NADP(+) = H(+) + lactaldehyde + NADPH
Mass and charge balanced.
Compounds:
- propane-1,2-diol (MNXM1364595; chebi:16997), C3H8O2, charge 0, SMILES CC(O)CO
- NADP(+) (MNXM5; chebi:58349), C21H25N7O17P3, charge -3, SMILES NC(=O)C1=CC=C[N+]([C@@H]2O[C@H](COP(=O)([O-])OP(=O)([O-])OC[C@H]3O[C@@H](N4C=NC5=C4N=CN=C5N)[C@H](OP(=O)([O-])[O-])[C@@H]3O)[C@@H](O)[C@H]2O)=C1
- H(+) (MNXM1; mnx:PROTON), H, charge 1, SMILES [H+]
- lactaldehyde (MNXM732881; chebi:18419), C3H6O2, charge 0, SMILES CC(O)C=O
- NADPH (MNXM738702; chebi:57783), C21H26N7O17P3, charge -4, SMILES NC(=O)C1=CN([C@@H]2O[C@H](COP(=O)([O-])OP(=O)([O-])OC[C@H]3O[C@@H](N4C=NC5=C4N=CN=C5N)[C@H](OP(=O)([O-])[O-])[C@@H]3O)[C@@H](O)[C@H]2O)C=CC1
EC numbers: 1.1.1.1 (alcohol dehydrogenase); 1.1.1.21 (aldose reductase); 1.1.1.55 (lactaldehyde reductase (NADPH))

The same reaction in each source database:
- KEGG R02577 (propane-1,2-diol:NADP+ 1-oxidoreductase): Propane-1,2-diol + NADP+ <=> Lactaldehyde + NADPH + H+
- SABIO-RK 554: NADP+ + 1,2-Propanediol = H+ + NADPH + Lactaldehyde
- ModelSEED rxn01879 (Propane-1,2-diol:NAD+ 1-oxidoreductase; R02577): NADP + 1,2-Propanediol = NADPH + H+ + Lactaldehyde
